(6E)-8-hydroxygeranial + NADP(+) = (6E)-8-oxogeranial + NADPH + H(+)
Rhea reaction RHEA:32611

Left side:
- (6E)-8-hydroxygeranial: CHEBI:64238; formula C10H16O2, charge 0; SMILES C/C(=C\CC/C(C)=C/C=O)CO
- NADP(+) [NADP(3−)]: CHEBI:58349; formula C21H25N7O17P3, charge -3; SMILES NC(=O)c1ccc[n+]([C@@H]2O[C@H](COP(=O)([O-])OP(=O)([O-])OC[C@H]3O[C@@H](n4cnc5c(N)ncnc54)[C@H](OP(=O)([O-])[O-])[C@@H]3O)[C@@H](O)[C@H]2O)c1
Right side:
- (6E)-8-oxogeranial: CHEBI:64239; formula C10H14O2, charge 0; SMILES C/C(C=O)=C\CC/C(C)=C/C=O
- NADPH [NADPH(4−)]: CHEBI:57783; formula C21H26N7O17P3, charge -4; SMILES NC(=O)C1=CN([C@@H]2O[C@H](COP(=O)([O-])OP(=O)([O-])OC[C@H]3O[C@@H](n4cnc5c(N)ncnc54)[C@H](OP(=O)([O-])[O-])[C@@H]3O)[C@@H](O)[C@H]2O)C=CC1
- H(+) [hydron]: CHEBI:15378; formula H, charge 1; SMILES [H+]
Reaction SMILES (left to right): C/C(=C\CC/C(C)=C/C=O)CO.NC(=O)C1=CC=C[N+]([C@@H]2O[C@H](COP(=O)([O-])OP(=O)([O-])OC[C@H]3O[C@@H](N4C=NC5=C4N=CN=C5N)[C@H](OP(=O)([O-])[O-])[C@@H]3O)[C@@H](O)[C@H]2O)=C1>>C/C(C=O)=C\CC/C(C)=C/C=O.NC(=O)C1=CN([C@@H]2O[C@H](COP(=O)([O-])OP(=O)([O-])OC[C@H]3O[C@@H](N4C=NC5=C4N=CN=C5N)[C@H](OP(=O)([O-])[O-])[C@@H]3O)[C@@H](O)[C@H]2O)C=CC1.[H+]
Status: approved, chemically balanced.
Gene Ontology function: GO:0102968 10-hydroxygeranial oxidoreductase activity
Cross-references: MetaCyc RXN-9369; KEGG R09927
Comment: Published in: "Characterization and cloning of 10-hydroxygeraniol oxidoreductase." Teoh K.H., Gorman E.B., McKnight T.D. (In) Proceedings of Plant Biology '2000: The annual meeting of the American Society of Plant Physiologists, pp.abstract#272:0-0, San Diego (2000). RHEA:32611 part of RHEA:32659.

Literature: PMID:1864846, PMID:7726550
